Glycan: (GlcNAc)4 (LFuc)1 (Man)3
KEGG glycan G05564

## Properties
Mass: 1463.4
Composition: (GlcNAc)4 (LFuc)1 (Man)3

## Cross-references
CCSD
GlyTouCan: G14809NR
JCGGDB: JCGG-STR011761

## References
Inoue S et al. Isolation and structures of glycoprotein-derived free sialooligosaccharides from the unfertilized eggs of Tribolodon hakonensis, a dace. Intracellular accumulation of a novel class of biantennary disialooligosaccharides. J Biol Chem 264:18520-6 (1989) PMID:2808387
